Viridiplantae: enzymatic reactions outside pathways, EC 1.19

Source: PlantCyc

Reactions:
- a reduced flavodoxin + NADP+ <=> an oxidized flavodoxin + NADPH + H+ (EC 1.19.1.1; FLAVONADPREDUCT-RXN)
   enzyme: ferredoxin-NADP+-oxidoreductase [Arabidopsis thaliana], encoded by AT5G66190; evidence: PMID 17335513. Note: The gene encoding the leaf ferredoxin-NADP+-oxidoreductase (AtLFNR1) catalyzing the formation of NADPH from reduced ferredoxin and NADP has been characterized in Arabidopsis thaliana. AtLFNR1 is involved in both the linear and non-linear electron transport chain as demonstrated in an AtLFNR1-deficient T-DNA mutant. AtLFNR1 is also a prerequisite for the attachment of another ferredoxin-NADP+-oxidoreductase (AtLFNR2) to the thylakoid membrane and forms a functional heterodimer with the former enzyme which has been discussed as a way to regulate the distribution of electrons between the cyclic and linear electron transfer pathways according to environmental cues.
   enzyme: ferredoxin-NADP+-oxidoreductase [Arabidopsis thaliana], encoded by AT1G20020; evidence: PMID 17335513. Note: The leaf ferredoxin-NADP+-oxidoreductase (AtLFNR2) catalyzing the formation of NADPH from reduced ferredoxin and NADP has been characterized in Arabidopsis thaliana. AtLFNR2 functions in close relationship with another ferredoxin-NADP+-oxidoreductase (AtLFNR1) which is necessary to attach it to the thylakoid membrane and with which it forms a functional heterodimer to regulate the distribution of electrons between the cyclic and linear electron transfer pathways.
